Data on one enzyme class from the literature (BRENDA) (part 1 of 19)

Enzyme: EC 7.6.2.2: ABC-type xenobiotic transporter.
BRENDA pathways: oxidative phosphorylation
KEGG pathways: Biosynthesis of secondary metabolites; Purine metabolism; Pyrimidine metabolism
MetaCyc pathways: ATP biosynthesis; UTP and CTP dephosphorylation I; oleandomycin activation/inactivation; pyrimidine deoxyribonucleotides biosynthesis from CTP; pyrimidine deoxyribonucleotides de novo biosynthesis I; pyrimidine deoxyribonucleotides de novo biosynthesis III; pyrimidine deoxyribonucleotides de novo biosynthesis IV
Protein:
- Homo sapiens, Mus musculus, Rattus norvegicus, Bacillus subtilis, Caenorhabditis elegans, Candida albicans, Entamoeba histolytica, Escherichia coli, Haemophilus influenzae, Helicobacter pylori, Lactococcus lactis, Leishmania donovani, Leishmania tarentolae, Levilactobacillus brevis, Mycoplasma genitalium, Plasmodium falciparum, Saccharomyces cerevisiae, Staphylococcus aureus, Bacillus licheniformis, Cricetinae, Cricetulus griseus, Streptomyces rochei, Streptomyces rochei F20, Lactococcus lactis NZ9000, Helicoverpa armigera, Canis lupus familiaris, Macaca fascicularis, Oryctolagus cuniculus, Candida albicans CCM8320, [Candida] glabrata, [Candida] glabrata CCM8270, Poeciliopsis lucida, Streptococcus pneumoniae, Candida albicans AK100, Sulfolobus acidocaldarius, Sulfolobus acidocaldarius MR31, Saccharomyces cerevisiae BY4741, Trypanosoma cruzi, Trypanosoma cruzi Y, Enterococcus faecalis, Enterococcus faecalis 4205, Streptomyces peucetius, Cyberlindnera jadinii, Aspergillus rugulosus, Pseudomonas aeruginosa, Salmonella enterica, Plasmodium berghei [Sharom 1999, Van Veen 1998, Cole 1998, Podlesek 1995, Frijters 1996, Keppler 1997, Bellamy 1996, Loe 1998, Shapiro 1997, Van Veen 1996, Fernandez-Moreno 1998, Wijnholds 2000, Misra 1999, Rappa 1997, Paul 1996a, Mao 2000, Hipfner 1999, Loe 1997, Paul 1996b, Szentpetery 2004, Kern 2004, Qu 2002, Steinfels 2004, Steinfels 2002, Wang 2001]
- further papers [Lu 2001, Jha 2004, Omote 2002, Reuter 2003, Orelle 2003, Al-Shawi 2003, Garrigues 2002, Bodo 2003, Tombline 2006a, Shukla 2006, Gatlik-Landwojtowicz 2006, Wang 2006, Bachmakov 2006, Booth-Genthe 2006, Elandaloussi 2006, Lee 2004, Aurade 2006, Wan 2006, Tombline 2006b, Shirasaka 2006, Zastre 2007, Collnot 2007, Fong 2007, Etheridge 2007, Letourneau 2008]
- further papers [Eckford 2008, Orelle 2008, Crowley 2009, Rai 2008, Puri 2009, Hopper-Borge 2009, Dong 2009, Wesolowska 2009, Grant 2008, Lagas 2009, Rau 2008, Yasunaga 2008, Nabekura 2008b, Koehn 2008, Jimenez-Alonso 2008, Karla 2009, Conseil 2009, van de Wetering 2009, Kolaczkowski 2010, Kodan 2009, Russel 2008, Ali 2009, Lee 2009, Namanja 2009, Hemauer 2009]
- further papers [Li-Blatter 2009, Aurade 2010, Zeinyeh 2010, Mukai 2009, Riccioni 2010, Patel 2009, Wei 2011, Zhang 2010, Iwanaga 2010, Holmstock 2010, Hulgan 2009, El-Readi 2010, Zrieki 2010, Wesolowska 2010, Sato 2009, Arnaud 2010, Collnot 2010, Nabekura 2010, Jutabha 2010, Tachibana 2009, Zaja 2011, Loo 2010, Palmeira 2012, Wittgen 2012, Eng 2010]
- further papers [Ohnuma 2011, Dezi 2010, Siarheyeva 2010, Verhalen 2011, Bessadok 2011, Loo 2012, Hall 2011, Luo 2010, Prasad 2012, Laberge 2014, Golin 2015, Wise 2012, Boncoeur 2012, BRENDA reference 733389, Tsujimoto 2015, Swartz 2014, Prasad 2015, Yang 2015, Zolnerciks 2014, Cole 2014, Chan 2012, Ebert 2012, Teixeira 2012, Campos 2013, Meyer 2013]
- further papers [Esser 2016, Huerlimann 2016, Rahman 2018, Revalde 2015, Dou 2016, Watanasrisin 2016, Bera 2018, Shaheen 2017, Rijpma 2016, Orelle 2018]

References:
[Sharom 1999] Sharom, F.J.; Liu, R.; Romsicki, Y.; Lu, P. Insight into the structure and substrate interactions of the P-glycoprotein multidrug transporter from spectroscopic studies (1999), Biochim. Biophys. Acta, 1461, 327-345.
[Van Veen 1998] Van Veen, H.W.; Konings, W.N. The ABC family of multidrug transporters in microorganisms (1998), Biochim. Biophys. Acta, 1365, 31-36.
[Cole 1998] Cole, S.P.C.; Deeley, R.G. Multidrug resistance mediated by the ATP-binding cassette transporter protein MRP (1998), Bioessays, 20, 931-940.
[Podlesek 1995] Podlesek, Z.; Comino, A.; Herzog-Velikonja, B.; Zgur-Bertok, D.; Komel, R.; Grabnar, M. Bacillus licheniformis bacitracin-resistance ABC transporter: relationship to mammalian multidrug resistance (1995), Mol. Microbiol., 16, 969-976.
[Frijters 1996] Frijters, C.M.G.; Ottenhoff, R.; van Wijland, M.J.A.; van Nieuwkerk, C.; Groen, A.K.; Oude Elferink, R.P.J. Influence of bile salts on hepatic mdr2 P-glycoprotein expression (1996), Adv. Enzyme Regul., 36, 351-363.
[Keppler 1997] Keppler, D.; König, J.; Buchler, M. The canalicular multidrug resistance protein, cMRP/MRP2, a novel conjugate export pump expressed in the apical membrane of hepatocytes (1997), Adv. Enzyme Regul., 37, 321-333.
[Bellamy 1996] Bellamy, W.T. P-glycoproteins and multidrug resistance (1996), Annu. Rev. Pharmacol. Toxicol., 36, 161-183.
[Loe 1998] Loe, D.W.; Deeley, R.G.; Cole, S.P.C. Characterization of vincristine transport by the Mr 190000 multidrug resistance protein (MRP): evidence for cotransport with reduced glutathione (1998), Cancer Res., 58, 5130-5136.
[Shapiro 1997] Shapiro, A.B.; Ling, V. Positively cooperative sites for drug transport by P-glycoprotein with distinct specificities (1997), Eur. J. Biochem., 250, 130-137.
[Van Veen 1996] Van Veen, H.W.; Venema, K.; Bolhuis, H.; Oussenko, I.; Kok, J.; Poolman, B.; Driessen, A.J.M.; Konings, W.N. Multidrug resistance mediated by a bacterial homolog of the human multidrug transporter MDR1 (1996), Proc. Natl. Acad. Sci. USA, 93, 10668-10672.
[Fernandez-Moreno 1998] Fernandez-Moreno, M.A.; Carbo, L.; Cuesta, T.; Vallin, C.; Malpartida, F. A silent ABC transporter isolated from Streptomyces rochei F20 induces multidrug resistance (1998), J. Bacteriol., 180, 4017-4023.
[Wijnholds 2000] Wijnholds, J.; Mol, C.A.A.M.; van Deemter, L.; de Haas, M.; Scheffer, G.L.; Baas, F.; Beijnen, J.H.; Scheper, R.J.; Hatse, S.; de Clercq, E.; Balzarini, J.; Borst, P. Multidrug-resistance protein 5 is a multispecific organic anion transporter able to transport nucleotide analogs (2000), Proc. Natl. Acad. Sci. USA, 97, 7476-7481.
[Misra 1999] Misra, S.; Ujhazy, P.; Varticovski, L.; Arias, I.M. Phosphoinositide 3-kinase lipid products regulate ATP-dependent transport by sister of P-glycoprotein and multidrug resistance associated protein 2 in bile canalicular membrane vesicles (1999), Proc. Natl. Acad. Sci. USA, 96, 5814-5819.
[Rappa 1997] Rappa, G.; Lorico, A.; Flavell, R.A.; Sartorelli, A.C. Evidence that the multidrug resistance protein (MRP) functions as a Co-transporter of glutathione and natural product toxins (1997), Cancer Res., 57, 5232-5237.
[Paul 1996a] Paul, S.; Breuninger, L.M.; Tew, K.D.; Shen, H.; Kruh, G.D. ATP-dependent uptake of natural product cytotoxic drugs by membrane vesicles estabilshes MRP as a broad specificity transporter (1996), Proc. Natl. Acad. Sci. USA, 93, 6929-6934.
[Mao 2000] Mao, Q.; Deeley, R.G.; Vole, S.P.C. Functional reconstitution of substrate transport by purified multidrug resistance protein MRP1 (ABCC1) in phospholipid vesicles (2000), J. Biol. Chem., 275, 34166-34172.
[Hipfner 1999] Hipfner, D.R.; Mao, Q.; Qi, W.; Leslie, E.M.; Gao, M.; Deeley, R.G.; Cole, S.P.C. Monoclonal antibodies that inhibit the transport function of the 190-kDa multidrug resistance protein, MRP (1999), J. Biol. Chem., 274, 15420-15426.
[Loe 1997] Loe, D.W.; Stewart, R.K.; Massey, T.E.; Deeley, R.G.; Cole, S.P.C. ATP-dependent transport of aflatoxin B1 and its glutathione conjugate by the product of the multidrug resistance protein (MRP) gene (1997), Mol. Pharmacol., 51, 1034-1041.
[Paul 1996b] Paul, S.; Breuninger, L.M.; Kruh, G.D. ATP-dependent transport of lipophilic cytotoxic drugs by membrane vesicles prepared from MRP-overexpressing HL60/ADR cells (1996), Biochemistry, 35, 14003-14011.
[Szentpetery 2004] Szentpetery, Z.; Sarkadi, B.; Bakos, E.; Varadi, A. Functional studies on the MRP1 multidrug transporter: characterization of ABC-signature mutant variants (2004), Anticancer Res., 24, 449-456.
[Kern 2004] Kern, A.; Szentpetery, Z.; Liliom, K.; Bakos, E.; Sarkadi, B.; Varadi, A. Nucleotides and transported substrates modulate different steps of the ATPase catalytic cycle of MRP1 multidrug transporter (2004), Biochem. J., 380, 549-560.
[Qu 2002] Qu, Q.; Sharom, F.J. Proximity of bound Hoechst 33342 to the ATPase catalytic sites places the drug binding site of P-glycoprotein within the cytoplasmic membrane leaflet (2002), Biochemistry, 41, 4744-4752.
[Steinfels 2004] Steinfels, E.; Orelle, C.; Fantino, J.R.; Dalmas, O.; Rigaud, J.L.; Denizot, F.; Di Pietro, A.; Jault, J.M. Characterization of YvcC (BmrA), a multidrug ABC transporter constitutively expressed in Bacillus subtilis (2004), Biochemistry, 43, 7491-7502.
[Steinfels 2002] Steinfels, E.; Orelle, C.; Dalmas, O.; Penin, F.; Miroux, B.; Di Pietro, A.; Jault, J.M. Highly efficient over-production in E. coli of YvcC, a multidrug-like ATP-binding cassette transporter from Bacillus subtilis (2002), Biochim. Biophys. Acta, 1565, 1-5.
[Wang 2001] Wang, E.J.; Casciano, C.N.; Clement, R.P.; Johnson, W.W. Evaluation of the interaction of loratadine and desloratadine with P-glycoprotein (2001), Drug Metab. Dispos., 29, 1080-1083.
[Lu 2001] Lu, P.; Liu, R.; Sharom, F.J. Drug transport by reconstituted P-glycoprotein in proteoliposomes. Effect of substrates and modulators, and dependence on bilayer phase state (2001), Eur. J. Biochem., 268, 1687-1697.
[Jha 2004] Jha, S.; Dabas, N.; Karnani, N.; Saini, P.; Prasad, R. ABC multidrug transporter Cdr1p of Candida albicans has divergent nucleotide-binding domains which display functional asymmetry (2004), FEMS Yeast Res., 5, 63-72.
[Omote 2002] Omote, H.; Al-Shawi, M.K. A novel electron paramagnetic resonance approach to determine the mechanism of drug transport by P-glycoprotein (2002), J. Biol. Chem., 277, 45688-45694.
[Reuter 2003] Reuter, G.; Janvilisri, T.; Venter, H.; Shahi, S.; Balakrishnan, L.; van Veen, H.W. The ATP binding cassette multidrug transporter LmrA and lipid transporter MsbA have overlapping substrate specificities (2003), J. Biol. Chem., 278, 35193-35198.
[Orelle 2003] Orelle, C.; Dalmas, O.; Gros, P.; Di Pietro, A.; Jault, J.M. The conserved glutamate residue adjacent to the Walker-B motif is the catalytic base for ATP hydrolysis in the ATP-binding cassette transporter BmrA (2003), J. Biol. Chem., 278, 47002-47008.
[Al-Shawi 2003] Al-Shawi, M.K.; Polar, M.K.; Omote, H.; Figler, R.A. Transition state analysis of the coupling of drug transport to ATP hydrolysis by P-glycoprotein (2003), J. Biol. Chem., 278, 52629-52640.
[Garrigues 2002] Garrigues, A.; Escargueil, A.E.; Orlowski, S. The multidrug transporter, P-glycoprotein, actively mediates cholesterol redistribution in the cell membrane (2002), Proc. Natl. Acad. Sci. USA, 99, 10347-10352.
[Bodo 2003] Bodo, A.; Bakos, E.; Szeri, F.; Varadi, A.; Sarkadi, B. The role of multidrug transporters in drug availability, metabolism and toxicity (2003), Toxicol. Lett., 140-141, 133-143.
[Tombline 2006a] Tombline, G.; Urbatsch, I.L.; Virk, N.; Muharemagic, A.; White, L.B.; Senior, A.E. Expression, purification, and characterization of cysteine-free mouse P-glycoprotein (2006), Arch. Biochem. Biophys., 445, 124-128.
[Shukla 2006] Shukla, S.; Rai, V.; Banerjee, D.; Prasad, R. Characterization of Cdr1p, a major multidrug efflux protein of Candida albicans: purified protein is amenable to intrinsic fluorescence analysis (2006), Biochemistry, 45, 2425-2435.
[Gatlik-Landwojtowicz 2006] Gatlik-Landwojtowicz, E.; Aaenismaa, P.; Seelig, A. Quantification and characterization of P-glycoprotein-substrate interactions (2006), Biochemistry, 45, 3020-3032.
[Wang 2006] Wang, Y.; Hao, D.; Stein, W.D.; Yang, L. A kinetic study of rhodamine123 pumping by P-glycoprotein (2006), Biochim. Biophys. Acta, 1758, 1671-1676.
[Bachmakov 2006] Bachmakov, I.; Werner, U.; Endress, B.; Auge, D.; Fromm, M.F. Characterization of beta-adrenoceptor antagonists as substrates and inhibitors of the drug transporter P-glycoprotein (2006), Fundam. Clin. Pharmacol., 20, 273-282.
[Booth-Genthe 2006] Booth-Genthe, C.L.; Louie, S.W.; Carlini, E.J.; Li, B.; Leake, B.F.; Eisenhandler, R.; Hochman, J.H.; Mei, Q.; Kim, R.B.; Rushmore, T.H.; Yamazaki, M. Development and characterization of LLC-PK1 cells containing Sprague-Dawley rat Abcb1a (Mdr1a): comparison of rat P-glycoprotein transport to human and mouse (2006), J. Pharmacol. Toxicol. Methods, 54, 78-89.
[Elandaloussi 2006] Elandaloussi, L.M.; Lindt, M.; Collins, M.; Smith, P.J. Analysis of P-glycoprotein expression in purified parasite plasma membrane and food vacuole from Plasmodium falciparum (2006), Parasitol. Res., 99, 631-637.
[Lee 2004] Lee, Y.M.; Cui, Y.; Koenig, J.; Risch, A.; Jaeger, B.; Drings, P.; Bartsch, H.; Keppler, D.; Nies, A.T. Identification and functional characterization of the natural variant MRP3-Arg1297His of human multidrug resistance protein 3 (MRP3/ABCC3) (2004), Pharmacogenetics, 14, 213-223.
[Aurade 2006] Aurade, R.; Jayalakshmi, S.K.; Sreeramulu, K. Stimulatory effect of insecticides on partially purified P-glycoprotein ATPase from the resistant pest Helicoverpa armigera (2006), Biochem. Cell Biol., 84, 1045-1050.
[Wan 2006] Wan, C.K.; Zhu, G.Y.; Shen, X.L.; Chattopadhyay, A.; Dey, S.; Fong, W.F. Gomisin A alters substrate interaction and reverses P-glycoprotein-mediated multidrug resistance in HepG2-DR cells (2006), Biochem. Pharmacol., 72, 824-837.
[Tombline 2006b] Tombline, G.; Donnelly, D.J.; Holt, J.J.; You, Y.; Ye, M.; Gannon, M.K.; Nygren, C.L.; Detty, M.R. Stimulation of P-glycoprotein ATPase by analogues of tetramethylrosamine: coupling of drug binding at the "R" site to the ATP hydrolysis transition state (2006), Biochemistry, 45, 8034-8047.
[Shirasaka 2006] Shirasaka, Y.; Onishi, Y.; Sakurai, A.; Nakagawa, H.; Ishikawa, T.; Yamashita, S. Evaluation of human P-glycoprotein (MDR1/ABCB1) ATPase activity assay method by comparing with in vitro transport measurements: Michaelis-Menten kinetic analysis to estimate the affinity of P-glycoprotein to drugs (2006), Biol. Pharm. Bull., 29, 2465-2471.
[Zastre 2007] Zastre, J.; Jackson, J.K.; Wong, W.; Burt, H.M. Methoxypolyethylene glycol-block-polycaprolactone diblock copolymers reduce P-glycoprotein efflux in the absence of a membrane fluidization effect while stimulating P-glycoprotein ATPase activity (2007), J. Pharm. Sci., 96, 864-875.
[Collnot 2007] Collnot, E.M.; Baldes, C.; Wempe, M.F.; Kappl, R.; Huettermann, J.; Hyatt, J.A.; Edgar, K.J.; Schaefer, U.F.; Lehr, C.M. Mechanism of inhibition of P-glycoprotein mediated efflux by vitamin E TPGS: influence on ATPase activity and membrane fluidity (2007), Mol. Pharmacol., 4(3), 465-474.
[Fong 2007] Fong, W.F.; Wan, C.K.; Zhu, G.Y.; Chattopadhyay, A.; Dey, S.; Zhao, Z.; Shen, X.L. Schisandrol A from Schisandra chinensis reverses P-glycoprotein-mediated multidrug resistance by affecting Pgp-substrate complexes (2007), Planta Med., 73, 212-220.
[Etheridge 2007] Etheridge, A.S.; Black, S.R.; Patel, P.R.; So, J.; Mathews, J.M. An in vitro evaluation of cytochrome P450 inhibition and P-glycoprotein interaction with goldenseal, Ginkgo biloba, grape seed, milk thistle, and ginseng extracts and their constituents (2007), Planta Med., 73, 731-741.
[Letourneau 2008] Letourneau, I.J.; Nakajima, A.; Deeley, R.G.; Cole, S.P. Role of proline 1150 in functional interactions between the membrane spanning domains and nucleotide binding domains of the MRP1 (ABCC1) transporter (2008), Biochem. Pharmacol., 75, 1659-1669.
[Eckford 2008] Eckford, P.D.; Sharom, F.J. Interaction of the P-glycoprotein multidrug efflux pump with cholesterol: effects on ATPase activity, drug binding and transport (2008), Biochemistry, 47, 13686-13698.
[Orelle 2008] Orelle, C.; Gubellini, F.; Durand, A.; Marco, S.; Levy, D.; Gros, P.; Di Pietro, A.; Jault, J.M. Conformational change induced by ATP binding in the multidrug ATP-binding cassette transporter BmrA (2008), Biochemistry, 47, 2404-2412.
[Crowley 2009] Crowley, E.; OMara, M.L.; Reynolds, C.; Tieleman, D.P.; Storm, J.; Kerr, I.D.; Callaghan, R. Transmembrane helix 12 modulates progression of the ATP catalytic cycle in ABCB1 (2009), Biochemistry, 48, 6249-6254.
[Rai 2008] Rai, V.; Gaur, M.; Kumar, A.; Shukla, S.; Komath, S.S.; Prasad, R. A novel catalytic mechanism for ATP hydrolysis employed by the N-terminal nucleotide-binding domain of Cdr1p, a multidrug ABC transporter of Candida albicans (2008), Biochim. Biophys. Acta, 1778, 2143-2153.
[Puri 2009] Puri, N.; Gaur, M.; Sharma, M.; Shukla, S.; Ambudkar, S.V.; Prasad, R. The amino acid residues of transmembrane helix 5 of multidrug resistance protein CaCdr1p of Candida albicans are involved in substrate specificity and drug transport (2009), Biochim. Biophys. Acta, 1788, 1752-1761.
[Hopper-Borge 2009] Hopper-Borge, E.; Xu, X.; Shen, T.; Shi, Z.; Chen, Z.S.; Kruh, G.D. Human multidrug resistance protein 7 (ABCC10) is a resistance factor for nucleoside analogues and epothilone B (2009), Cancer Res., 69, 178-184.
[Dong 2009] Dong, X.; Mattingly, C.A.; Tseng, M.T.; Cho, M.J.; Liu, Y.; Adams, V.R.; Mumper, R.J. Doxorubicin and paclitaxel-loaded lipid-based nanoparticles overcome multidrug resistance by inhibiting P-glycoprotein and depleting ATP (2009), Cancer Res., 69, 3918-3926.
[Wesolowska 2009] Wesolowska, O.; Hendrich, A.B.; Laniapietrzak, B.; Wisniewski, J.; Molnar, J.; Ocsovszki, I.; Michalak, K. Perturbation of the lipid phase of a membrane is not involved in the modulation of MRP1 transport activity by flavonoids (2009), Cell. Mol. Biol. Lett., 14, 199-221.
[Grant 2008] Grant, C.E.; Gao, M.; DeGorter, M.K.; Cole, S.P.; Deeley, R.G. Structural determinants of substrate specificity differences between human multidrug resistance protein (MRP) 1 (ABCC1) and MRP3 (ABCC3) (2008), Drug Metab. Dispos., 36, 2571-2581.
[Lagas 2009] Lagas, J.S.; van der Kruijssen, C.M.; van de Wetering, K.; Beijnen, J.H.; Schinkel, A.H. Transport of diclofenac by breast cancer resistance protein (ABCG2) and stimulation of multidrug resistance protein 2 (ABCC2)-mediated drug transport by diclofenac and benzbromarone (2009), Drug Metab. Dispos., 37, 129-136.
[Rau 2008] Rau, S.; Autschbach, F.; Riedel, H.D.; Konig, J.; Kulaksiz, H.; Stiehl, A.; Riemann, J.F.; Rost, D. Expression of the multidrug resistance proteins MRP2 and MRP3 in human cholangiocellular carcinomas (2008), Eur. J. Clin. Invest., 38, 134-142.
[Yasunaga 2008] Yasunaga, M.; Takemura, M.; Fujita, K.; Yabuuchi, H.; Wada, M.; Eur. J. Pharm. Sci. 35, 326-334 (2008) Molecular cloning and functional characterization of cynomolgus monkey multidrug resistance-associated protein 2 (MRP2)
[Nabekura 2008b] Nabekura, T.; Yamaki, T.; Kitagawa, S. Effects of chemopreventive citrus phytochemicals on human P-glycoprotein and multidrug resistance protein 1 (2008), Eur. J. Pharmacol., 600, 45-49.
[Koehn 2008] Koehn, J.; Fountoulakis, M.; Krapfenbauer, K. Multiple drug resistance associated with function of ABC-transporters in diabetes mellitus: molecular mechanism and clinical relevance (2008), Infect. Disord. Drug Targets, 8, 109-118.
[Jimenez-Alonso 2008] Jimenez-Alonso, S.; Perez-Lomas, A.L.; Estevez-Braun, A.; Munoz Martinez, F.; Chavez Orellana, H.; Ravelo, A.G.; Gamarro, F.; Castanys, S.; Lopez, M. Bis-pyranobenzoquinones as a new family of reversal agents of the multidrug resistance phenotype mediated by P-glycoprotein in mammalian cells and the protozoan parasite Leishmania (2008), J. Med. Chem., 51, 7132-7143.
[Karla 2009] Karla, P.K.; Quinn, T.L.; Herndon, B.L.; Thomas, P.; Pal, D.; Mitra, A. Expression of multidrug resistance associated protein 5 (MRP5) on cornea and its role in drug efflux (2009), J. Ocul. Pharmacol. Ther., 25, 121-132.
[Conseil 2009] Conseil, G.; Rothnie, A.J.; Deeley, R.G.; Cole, S.P. Multiple roles of charged amino acids in cytoplasmic loop 7 for expression and function of the multidrug and organic anion transporter MRP1 (ABCC1) (2009), Mol. Pharmacol., 75, 397-406.
[van de Wetering 2009] van de Wetering, K.; Burkon, A.; Feddema, W.; Bot, A.; de Jonge, H.; Somoza, V.; Borst, P. Intestinal breast cancer resistance protein (BCRP)/Bcrp1 and multidrug resistance protein 3 (MRP3)/Mrp3 are involved in the pharmacokinetics of resveratrol (2009), Mol. Pharmacol., 75, 876-885.
[Kolaczkowski 2010] Kolaczkowski, M.; Kolaczkowska, A.; Sroda, K.; Ramalhete, C.; Michalak, K.; Mulhovo, S.; Ferreira, M.J. Substrates and modulators of the multidrug transporter Cdr1p of Candida albicans in antifungal extracts of medicinal plants (2010), Mycoses, 53, 305-310.
[Kodan 2009] Kodan, A.; Shibata, H.; Matsumoto, T.; Terakado, K.; Sakiyama, K.; Matsuo, M.; Ueda, K.; Kato, H. Improved expression and purification of human multidrug resistance protein MDR1 from baculovirus-infected insect cells (2009), Protein Expr. Purif., 66, 7-14.
[Russel 2008] Russel, F.G.; Koenderink, J.B.; Masereeuw, R. Multidrug resistance protein 4 (MRP4/ABCC4): a versatile efflux transporter for drugs and signalling molecules (2008), Trends Pharmacol. Sci., 29, 200-207.
[Ali 2009] Ali, M.M.; Agha, F.G.; El-Sammad, N.M.; Hassan, S.K. Modulation of anticancer drug-induced P-glycoprotein expression by naringin (2009), Z. Naturforsch. C, 64, 109-116.
[Lee 2009] Lee, E.; Enomoto, R.; Koshiba, C.; Hirano, H. Inhibition of P-glycoprotein by wogonin is involved with the potentiation of etoposide-induced apoptosis in cancer cells (2009), Ann. N. Y. Acad. Sci., 1171, 132-136.
[Namanja 2009] Namanja, H.A.; Emmert, D.; Pires, M.M.; Hrycyna, C.A.; Chmielewski, J. Inhibition of human P-glycoprotein transport and substrate binding using a galantamine dimer (2009), Biochem. Biophys. Res. Commun., 388, 672-676.
[Hemauer 2009] Hemauer, S.J.; Patrikeeva, S.L.; Nanovskaya, T.N.; Hankins, G.D.; Ahmed, M.S. Opiates inhibit paclitaxel uptake by P-glycoprotein in preparations of human placental inside-out vesicles (2009), Biochem. Pharmacol., 78, 1272-1278.
[Li-Blatter 2009] Li-Blatter, X.; Nervi, P.; Seelig, A. Detergents as intrinsic P-glycoprotein substrates and inhibitors (2009), Biochim. Biophys. Acta, 1788, 2335-2344.
[Aurade 2010] Aurade, R.M.; Jayalakshmi, S.K.; Sreeramulu, K. P-glycoprotein ATPase from the resistant pest, Helicoverpa armigera: purification, characterization and effect of various insecticides on its transport function (2010), Biochim. Biophys. Acta, 1798, 1135-1143.
[Zeinyeh 2010] Zeinyeh, W.; Alameh, G.; Radix, S.; Grenot, C.; Dumontet, C.; Walchshofer, N. Design, synthesis and evaluation of progesterone-adenine hybrids as bivalent inhibitors of P-glycoprotein-mediated multidrug efflux (2010), Bioorg. Med. Chem. Lett., 20, 3165-3168.
[Mukai 2009] Mukai, R.; Satsu, H.; Shimizu, M.; Ashida, H. Inhibition of P-glycoprotein enhances the suppressive effect of kaempferol on transformation of the aryl hydrocarbon receptor (2009), Biosci. Biotechnol. Biochem., 73, 1635-1639.
[Riccioni 2010] Riccioni, R.; Dupuis, M.L.; Bernabei, M.; Petrucci, E.; Pasquini, L.; Mariani, G.; Cianfriglia, M.; Testa, U. The cancer stem cell selective inhibitor salinomycin is a p-glycoprotein inhibitor (2010), Blood Cells Mol. Dis., 45, 86-92.
[Patel 2009] Patel, K.J.; Tannock, I.F. The influence of P-glycoprotein expression and its inhibitors on the distribution of doxorubicin in breast tumors (2009), BMC Cancer, 9, 356.
[Wei 2011] Wei, N.; Sun, H.; Wang, F.; Liu, G. H1, a novel derivative of tetrandrine reverse P-glycoprotein-mediated multidrug resistance by inhibiting transport function and expression of P-glycoprotein (2011), Cancer Chemother. Pharmacol., 67, 1017-1025.
[Zhang 2010] Zhang, L.; Ma, S. Efflux pump inhibitors: a strategy to combat P-glycoprotein and the NorA multidrug resistance pump (2010), ChemMedChem, 5, 811-822.
[Iwanaga 2010] Iwanaga, K.; Hayashi, M.; Hamahata, Y.; Miyazaki, M.; Shibano, M.; Taniguchi, M.; Baba, K.; Kakemi, M. Furanocoumarin derivatives in Kampo extract medicines inhibit cytochrome P450 3A4 and P-glycoprotein (2010), Drug Metab. Dispos., 38, 1286-1294.
[Holmstock 2010] Holmstock, N.; Mols, R.; Annaert, P.; Augustijns, P. In situ intestinal perfusion in knockout mice demonstrates inhibition of intestinal P-glycoprotein by ritonavir causing increased darunavir absorption (2010), Drug Metab. Dispos., 38, 1407-1410.
[Hulgan 2009] Hulgan, T.; Donahue, J.P.; Smeaton, L.; Pu, M.; Wang, H.; Lederman, M.M.; Smith, K.; Valdez, H.; Pilcher, C.; Haas, D.W.; Haas, D.W. Oral cyclosporin A inhibits CD4 T cell P-glycoprotein activity in HIV-infected adults initiating treatment with nucleoside reverse transcriptase inhibitors (2009), Eur. J. Clin. Pharmacol., 65, 1081-1088.
[El-Readi 2010] El-Readi, M.Z.; Hamdan, D.; Farrag, N.; El-Shazly, A.; Wink, M. Inhibition of P-glycoprotein activity by limonin and other secondary metabolites from Citrus species in human colon and leukaemia cell lines (2010), Eur. J. Pharmacol., 626, 139-145.
[Zrieki 2010] Zrieki, A.; Farinotti, R.; Buyse, M. Cyclooxygenase-2 inhibitors prevent trinitrobenzene sulfonic acid-induced P-glycoprotein up-regulation in vitro and in vivo (2010), Eur. J. Pharmacol., 636, 189-197.
[Wesolowska 2010] Wesolowska, O.; Wisniewski, J.; Sroda, K.; Krawczenko, A.; Bielawska-Pohl, A.; Paprocka, M.; Dus, D.; Michalak, K. 8-Prenylnaringenin is an inhibitor of multidrug resistance-associated transporters, P-glycoprotein and MRP1 (2010), Eur. J. Pharmacol., 644, 32-40.
[Sato 2009] Sato, T.; Kodan, A.; Kimura, Y.; Ueda, K.; Nakatsu, T.; Kato, H. Functional role of the linker region in purified human P-glycoprotein (2009), FEBS J., 276, 3504-3516.
[Arnaud 2010] Arnaud, O.; Koubeissi, A.; Ettouati, L.; Terreux, R.; Alame?, G.; Grenot, C.; Dumontet, C.; Di Pietro, A.; Paris, J.; Falson, P. Potent and Fully Noncompetitive Peptidomimetic Inhibitor of Multidrug Resistance P-Glycoprotein (2010), J. Med. Chem., 53, 6720-6729.
[Collnot 2010] Collnot, E.M.; Baldes, C.; Schaefer, U.F.; Edgar, K.J.; Wempe, M.F.; Lehr, C.M. Vitamin E TPGS P-glycoprotein inhibition mechanism: influence on conformational flexibility, intracellular ATP levels, and role of time and site of access (2010), Mol. Pharm., 7, 642-651.
[Nabekura 2010] Nabekura, T.; Yamaki, T.; Hiroi, T.; Ueno, K.; Kitagawa, S. Inhibition of anticancer drug efflux transporter P-glycoprotein by rosemary phytochemicals (2010), Pharmacol. Res., 61, 259-263.
[Jutabha 2010] Jutabha, P.; Wempe, M.F.; Anzai, N.; Otomo, J.; Kadota, T.; Endou, H. Xenopus laevis oocytes expressing human P-glycoprotein: probing trans- and cis-inhibitory effects on [3H]vinblastine and [3H]digoxin efflux (2010), Pharmacol. Res., 61, 76-84.
[Tachibana 2009] Tachibana, T.; Kato, M.; Watanabe, T.; Mitsui, T.; Sugiyama, Y. Method for predicting the risk of drug-drug interactions involving inhibition of intestinal CYP3A4 and P-glycoprotein (2009), Xenobiotica, 39, 430-443.
[Zaja 2011] Zaja, R.; Loncar, J.; Popovic, M.; Smital, T. First characterization of fish P-glycoprotein (abcb1) substrate specificity using determinations of its ATPase activity and calcein-AM assay with PLHC-1/dox cell line (2011), Aquat. Toxicol., 103, 53-62.
[Loo 2010] Loo, T.W.; Bartlett, M.C.; Clarke, D.M. Human P-glycoprotein is active when the two halves are clamped together in the closed conformation (2010), Biochem. Biophys. Res. Commun., 395, 436-440.
[Palmeira 2012] Palmeira, A.; Vasconcelos, M.H.; Paiva, A.; Fernandes, M.X.; Pinto, M.; Sousa, E. Dual inhibitors of P-glycoprotein and tumor cell growth: (re)discovering thioxanthones (2012), Biochem. Pharmacol., 83, 57-68.
[Wittgen 2012] Wittgen, H.G.; van den Heuvel, J.J.; Krieger, E.; Schaftenaar, G.; Russel, F.G.; Koenderink, J.B. Phenylalanine 368 of multidrug resistance-associated protein 4 (MRP4/ABCC4) plays a crucial role in substrate-specific transport activity (2012), Biochem. Pharmacol., 84, 366-373.
[Eng 2010] Eng, K.T.; Berdis, A.J. A novel non-natural nucleoside that influences P-glycoprotein activity and mediates drug resistance (2010), Biochemistry, 49, 1640-1648.
[Ohnuma 2011] Ohnuma, S.; Chufan, E.; Nandigama, K.; Jenkins, L.M.; Durell, S.R.; Appella, E.; Sauna, Z.E.; Ambudkar, S.V. Inhibition of multidrug resistance-linked P-glycoprotein (ABCB1) function by 5-fluorosulfonylbenzoyl 5-adenosine: evidence for an ATP analogue that interacts with both drug-substrate-and nucleotide-binding sites (2011), Biochemistry, 50, 3724-3735.
[Dezi 2010] Dezi, M.; Fribourg, P.F.; Di Cicco, A.; Arnaud, O.; Marco, S.; Falson, P.; Di Pietro, A.; Levy, D. The multidrug resistance half-transporter ABCG2 is purified as a tetramer upon selective extraction from membranes (2010), Biochim. Biophys. Acta, 1798, 2094-2101.
[Siarheyeva 2010] Siarheyeva, A.; Liu, R.; Sharom, F.J. Characterization of an asymmetric occluded state of P-glycoprotein with two bound nucleotides: implications for catalysis (2010), J. Biol. Chem., 285, 7575-7586.
[Verhalen 2011] Verhalen, B.; Wilkens, S. P-glycoprotein retains drug-stimulated ATPase activity upon covalent linkage of the two nucleotide binding domains at their C-terminal ends (2011), J. Biol. Chem., 286, 10476-10482.
[Bessadok 2011] Bessadok, A.; Garcia, E.; Jacquet, H.; Martin, S.; Garrigues, A.; Loiseau, N.; Andre, F.; Orlowski, S.; Vivaudou, M. Recognition of sulfonylurea receptor (ABCC8/9) ligands by the multidrug resistance transporter P-glycoprotein (ABCB1): functional similarities based on common structural features between two multispecific ABC proteins (2011), J. Biol. Chem., 286, 3552-3569.
[Loo 2012] Loo, T.W.; Bartlett, M.C.; Detty, M.R.; Clarke, D.M. The ATPase activity of the P-glycoprotein drug pump is highly activated when the N-terminal and central regions of the nucleotide-binding domains are linked closely together (2012), J. Biol. Chem., 287, 26806-26816.
[Hall 2011] Hall, M.D.; Brimacombe, K.R.; Varonka, M.S.; Pluchino, K.M.; Monda, J.K.; Li, J.; Walsh, M.J.; Boxer, M.B.; Warren, T.H.; Fales, H.M.; Gottesman, M.M. Synthesis and structure-activity evaluation of isatin-beta-thiosemicarbazones with improved selective activity toward multidrug-resistant cells expressing P-glycoprotein (2011), J. Med. Chem., 54, 5878-5889.
[Luo 2010] Luo, S.; Pal, D.; Shah, S.J.; Kwatra, D.; Paturi, K.D.; Mitra, A.K. Effect of HEPES buffer on the uptake and transport of P-glycoprotein substrates and large neutral amino acids (2010), Mol. Pharm., 7, 412-420.
[Prasad 2012] Prasad, R.; Shah, A.; Sanwal, H.; Kapoor, K. Alanine scanning of all cysteines and construction of a functional cysteine-less Cdr1p, a multidrug ABC transporter of Candida albicans (2012), Biochem. Biophys. Res. Commun., 417, 508-513.
[Laberge 2014] Laberge, R.M.; Ambadipudi, R.; Georges, E. P-glycoprotein mediates the collateral sensitivity of multidrug resistant cells to steroid hormones (2014), Biochem. Biophys. Res. Commun., 447, 574-579.
[Golin 2015] Golin, J.; Ambudkar, S.V. The multidrug transporter Pdr5 on the 25th anniversary of its discovery: an important model for the study of asymmetric ABC transporters (2015), Biochem. J., 467, 353-363.
[Wise 2012] Wise, J.G. Catalytic transitions in the human MDR1 P-glycoprotein drug binding sites (2012), Biochemistry, 51, 5125-5141.
[Boncoeur 2012] Boncoeur, E.; Durmort, C.; Bernay, B.; Ebel, C.; Di Guilmi, A.M.; Croize, J.; Vernet, T.; Jault, J.M. PatA and PatB form a functional heterodimeric ABC multidrug efflux transporter responsible for the resistance of Streptococcus pneumoniae to fluoroquinolones (2012), Biochemistry, 51, 7755-7765.
[BRENDA reference 733389] BRENDA reference 733389 
[Tsujimoto 2015] Tsujimoto, Y.; Shimizu, Y.; Otake, K.; Nakamura, T.; Okada, R.; Miyazaki, T.; Watanabe, K. Multidrug resistance transporters Snq2p and Pdr5p mediate caffeine efflux in Saccharomyces cerevisiae (2015), Biosci. Biotechnol. Biochem., 79, 1103-1110.
[Swartz 2014] Swartz, D.J.; Mok, L.; Botta, S.K.; Singh, A.; Altenberg, G.A.; Urbatsch, I.L. Directed evolution of P-glycoprotein cysteines reveals site-specific, non-conservative substitutions that preserve multidrug resistance (2014), Biosci. Rep., 34, e00116.
[Prasad 2015] Prasad, R.; Banerjee, A.; Khandelwal, N.K.; Dhamgaye, S. The ABCs of Candida albicans multidrug transporter Cdr1 (2015), Eukaryot. Cell, 14, 1154-1164.
[Yang 2015] Yang, N.; Driessen, A.J. The saci_2123 gene of the hyperthermoacidophile Sulfolobus acidocaldarius encodes an ATP-binding cassette multidrug transporter (2015), Extremophiles, 19, 101-108.
[Zolnerciks 2014] Zolnerciks, J.K.; Akkaya, B.G.; Snippe, M.; Chiba, P.; Seelig, A.; Linton, K.J. The Q loops of the human multidrug resistance transporter ABCB1 are necessary to couple drug binding to the ATP catalytic cycle (2014), FASEB J., 28, 4335-4346.
[Cole 2014] Cole, S.P. Multidrug resistance protein 1 (MRP1, ABCC1), a multitasking ATP-binding cassette (ABC) transporter (2014), J. Biol. Chem., 289, 30880-30888.
[Chan 2012] Chan, K.F.; Wong, I.L.; Kan, J.W.; Yan, C.S.; Chow, L.M.; Chan, T.H. Amine linked flavonoid dimers as modulators for P-glycoprotein-based multidrug resistance: structure-activity relationship and mechanism of modulation (2012), J. Med. Chem., 55, 1999-2014.
[Ebert 2012] Ebert, S.P.; Wetzel, B.; Myette, R.L.; Conseil, G.; Cole, S.P.; Sawada, G.A.; Loo, T.W.; Bartlett, M.C.; Clarke, D.M.; Detty, M.R. Chalcogenopyrylium compounds as modulators of the ATP-binding cassette transporters P-glycoprotein (P-gp/ABCB1) and multidrug resistance protein 1 (MRP1/ABCC1) (2012), J. Med. Chem., 55, 4683-4699.
[Teixeira 2012] Teixeira, M.C.; Godinho, C.P.; Cabrito, T.R.; Mira, N.P.; Sa-Correia, I. Increased expression of the yeast multidrug resistance ABC transporter Pdr18 leads to increased ethanol tolerance and ethanol production in high gravity alcoholic fermentation (2012), Microb. Cell Fact., 11, 98.
[Campos 2013] Campos, M.C.; Castro-Pinto, D.B.; Ribeiro, G.A.; Berredo-Pinho, M.M.; Gomes, L.H.; da Silva Bellieny, M.S.; Goulart, C.M.; Echevarria, A.; Leon, L.L. P-glycoprotein efflux pump plays an important role in Trypanosoma cruzi drug resistance (2013), Parasitol. Res., 112, 2341-2351.
[Meyer 2013] Meyer, M.R.; Orschiedt, T.; Maurer, H.H. Michaelis-Menten kinetic analysis of drugs of abuse to estimate their affinity to human P-glycoprotein (2013), Toxicol. Lett., 217, 137-142.
[Esser 2016] Esser, L.; Shukla, S.; Zhou, F.; Ambudkar, S.V.; Xia, D. Crystal structure of the antigen-binding fragment of a monoclonal antibody specific for the multidrug-resistance-linked ABC transporter human P-glycoprotein (2016), Acta Crystallogr. Sect. F, 72, 636-641 .
[Huerlimann 2016] Huerlimann, L.M.; Corradi, V.; Hohl, M.; Bloemberg, G.V.; Tieleman, D.P.; Seeger, M.A. The heterodimeric ABC transporter EfrCD mediates multidrug efflux in Enterococcus faecalis (2016), Antimicrob. Agents Chemother., 60, 5400-5411 .
[Rahman 2018] Rahman, S.J.; Kaur, P. Conformational changes in a multidrug resistance ABC transporter DrrAB Fluorescence-based approaches to study substrate binding (2018), Arch. Biochem. Biophys., 658, 31-45 .
[Revalde 2015] Revalde, J.; Li, Y.; Hawkins, B.; Rosengren, R.; Paxton, J. Heterocyclic cyclohexanone monocarbonyl analogs of curcumin can inhibit the activity of ATP-binding cassette transporters in cancer multidrug resistance (2015), Biochem. Pharmacol., 93, 305-317 .
[Dou 2016] Dou, W.; Zhu, J.; Wang, T.; Wang, W.; Li, H.; Chen, X.; Guan, W. Mutations of charged amino acids at the cytoplasmic end of transmembrane helix 2 affect transport activity of the budding yeast multidrug resistance protein Pdr5p (2016), FEMS Yeast Res., 16, pii: fow031 .
[Watanasrisin 2016] Watanasrisin, W.; Iwatani, S.; Oura, T.; Tomita, Y.; Ikushima, S.; Chindamporn, A.; Niimi, M.; Niimi, K.; Lamping, E.; Cannon, R.D.; Kajiwara, S. Identification and characterization of Candida utilis multidrug efflux transporter CuCdr1p (2016), FEMS Yeast Res., 16, pii: fow042 .
[Bera 2018] Bera, K.; Rani, P.; Kishor, G.; Agarwal, S.; Kumar, A.; Singh, D.V. Structural elucidation of transmembrane domain zero (TMD0) of EcdL A multidrug resistance-associated protein (MRP) family of ATP-binding cassette transporter protein revealed by atomistic simulation (2018), J. Biomol. Struct. Dyn., 36, 2938-2950 .
[Shaheen 2017] Shaheen, A.; Iqbal, M.; Mirza, O.; Rahman, M. Structural biology meets drug resistance an overview on multidrug resistance transporters (2017), J. Indian Inst. Sci., 97, 165-175 .
[Rijpma 2016] Rijpma, S.; van der Velden, M.; Annoura, T.; Matz, J.; Kenthirapalan, S.; Kooij, T.; Matuschewski, K.; van Gemert, G.; van de Vegte-Bolmer, M.; Siebelink-Stoter, R.; Graumans, W.; Ramesar, J.; Klop, O.; Russel, F.; Sauerwein, R.; Janse, C.; Franke-Fayard, Vital and dispensable roles of Plasmodium multidrug resistance transporters during blood- and mosquito-stage development (2016), Mol. Microbiol., 101, 78-91 .
[Orelle 2018] Orelle, C.; Durmort, C.; Mathieu, K.; Duchene, B.; Aros, S.; Fenaille, F.; Andre, F.; Junot, C.; Vernet, T.; Jault, J.M. A multidrug ABC transporter with a taste for GTP (2018), Sci. Rep., 8, 2309 .